Pathway figure: Emerging role of complement system in the induction of neuroinflammation in adenylosuccinate lyase deficiency disorder
Paper: Emerging role of complement system in the induction of neuroinflammation in adenylosuccinate lyase deficiency disorder. Albert Frank Magnusen, et al. Brain Behav Immun Health. 2025 Oct;48(NA). PMC12397872, F1
Candidate Homo sapiens genes, from OCR of the figure and alias matching: C5, C2, C1R, C1S

Caption: Classical pathway of complement activation
